SSH4 (SGD:S000001607)
GO-CAM causal activity model. Organism: Saccharomyces cerevisiae S288C.

Annotated activities:
- SSH4 acts in vesicle-mediated transport [genetic interaction: PMID 17287526]
- SSH4 acts in protein transport to vacuole involved in ubiquitin-dependent protein catabolic process via the multivesicular body sorting pathway [genetic interaction: PMID 18367543]
Other statements:
- SSH4 (located in endoplasmic reticulum) [high throughput direct assay: PMID 26928762]
- SSH4 (located in fungal-type vacuole) [direct assay: PMID 17287526]